Lipopolysaccharide biosynthesis (KEGG pathway; reactions matched in BKMS-react)

- ADP-glyceromanno-heptose 6-epimerase (EC 5.1.3.20) [Escherichia coli K-12 hldD]: ADP-D-glycero-D-manno-heptose = ADP-L-glycero-D-manno-heptose
   note: natural substrates
   ids: KEGG R05176; MetaCyc 5.1.3.20-RXN; SABIO-RK 4793; BRENDA BR196
- arabinose-5-phosphate isomerase (EC 5.3.1.13) [Escherichia coli K-12 gutQ, kdsD; Arabidopsis thaliana SETH3]: D-Arabinose 5-phosphate = D-ribulose 5-phosphate
   note: natural substrates
   ids: KEGG R01530; MetaCyc DARAB5PISOM-RXN; SABIO-RK 1696; BRENDA BR222
- 3-deoxy-7-phosphoheptulonate synthase (EC 2.5.1.54) [Saccharomyces cerevisiae S288C ARO3, ARO4; Escherichia coli K-12 aroF, aroG, aroH; Arabidopsis thaliana DHS1, DHS2; Bacillus subtilis subsp. subtilis str. 168 aroA]; 3-deoxy-8-phosphooctulonate synthase (EC 2.5.1.55) [Escherichia coli K-12 kdsA; Arabidopsis thaliana KDSA1, KDSA2]: phosphoenolpyruvate + D-arabinose 5-phosphate + H2O = 3-deoxy-D-manno-octulosonate 8-phosphate + phosphate
   note: KdsA; natural substrates
   ids: KEGG R03254; SABIO-RK 3075; BRENDA BR47464
- 3-deoxy-manno-octulosonate cytidylyltransferase (EC 2.7.7.38) [Escherichia coli K-12 kdsB; Arabidopsis thaliana KDSB]: CTP + 3-deoxy-D-manno-octulosonate = diphosphate + CMP-3-deoxy-D-manno-octulosonate
   note: KdsB; natural substrates
   ids: KEGG R03351; MetaCyc CPM-KDOSYNTH-RXN; SABIO-RK 3158; BRENDA BR48080
- lipid IVA 3-deoxy-D-manno-octulosonic acid transferase (EC 2.4.99.12) [Escherichia coli K-12 waaA; Arabidopsis thaliana KDTA]; (Kdo)-lipid IVA 3-deoxy-D-manno-octulosonic acid transferase (EC 2.4.99.13) [Escherichia coli K-12 waaA; Arabidopsis thaliana KDTA]: lipid IVA + CMP-beta-Kdo = alpha-Kdo-(2->6)-lipid IVA + CMP
   note: natural substrates
   ids: KEGG R04658; MetaCyc KDOTRANS-RXN,RXN-22486; BRENDA BR49179,BS402335,BS423803
- lipid-A-disaccharide synthase (EC 2.4.1.182) [Escherichia coli K-12 lpxB; Arabidopsis thaliana LPXB]: UDP-2,3-bis((R)-3-hydroxytetradecanoyl)-alpha-D-glucosamine + 2,3-bis((R)-3-hydroxytetradecanoyl)-alpha-D-glucosaminyl 1-phosphate = UDP + 2,3-bis((R)-3-hydroxytetradecanoyl)-beta-D-glucosaminyl-(1->6)-2,3-bis((R)-3-hydroxytetradecanoyl)-alpha-D-glucosaminyl 1-phosphate
   note: natural substrates
   ids: KEGG R04606; MetaCyc LIPIDADISACCHARIDESYNTH-RXN; SABIO-RK 4275; BRENDA BS355101,BS422082
- tetraacyldisaccharide 4'-kinase (EC 2.7.1.130) [Escherichia coli K-12 lpxK; Arabidopsis thaliana LPXK]: ATP + 2,3-bis(3-hydroxytetradecanoyl)-D-glucosaminyl-(beta-D-1,6-)-2,3-bis(3-hydroxytetradecanoyl)-D-glucosaminyl beta-phosphate = ADP + 2,3,2',3'-tetrakis(3-hydroxytetradecanoyl)-D-glucosaminyl-1,6-beta-D-glucosamine 1,4'-bisphosphate
   note: natural substrates
   ids: KEGG R04657; MetaCyc RXN-22485,TETRAACYLDISACC4KIN-RXN; BRENDA BS357197
- UDP-3-O-(3-hydroxyacyl)glucosamine N-acyltransferase (EC 2.3.1.191) [Escherichia coli K-12 lpxD; Arabidopsis thaliana LPXD1]: (3R)-3-hydroxymyristoyl-[acyl-carrier protein] + UDP-3-O-((3R)-3-hydroxymyristoyl)-alpha-D-glucosamine = UDP-2,3-bis((3R)-3-hydroxymyristoyl)-alpha-D-glucosamine + holo-[acyl-carrier protein]
   note: natural substrates
   ids: KEGG R04550; MetaCyc UDPHYDROXYMYRGLUCOSAMNACETYLTRANS-RXN; SABIO-RK 4226; BRENDA BS402283
- UDP-3-O-acyl-N-acetylglucosamine deacetylase (EC 3.5.1.108) [Escherichia coli K-12 lpxC; Arabidopsis thaliana LPXC1, LPXC2, LPXC3, LPXC4, LPXC5]: UDP-3-O-((R)-3-hydroxymyristoyl)-N-acetylglucosamine + H2O = UDP-3-O-((R)-3-hydroxymyristoyl)-D-glucosamine + acetate
   note: natural substrates
   ids: KEGG R04587; MetaCyc UDPACYLGLCNACDEACETYL-RXN; SABIO-RK 4257; BRENDA BS402962
- (Kdo)-lipid IVA 3-deoxy-D-manno-octulosonic acid transferase (EC 2.4.99.13) [Escherichia coli K-12 waaA; Arabidopsis thaliana KDTA]: CMP-3-deoxy-beta-D-manno-oct-2-ulopyranosylonate + 3-deoxy-beta-D-manno-oct-2-ulopyranosylonyl-(2->6)-2-deoxy-2-([(3R)-3-hydroxyacyl]amino)-3-O-[(3R)-3-hydroxyacyl]-4-O-phospho-beta-D-glucopyranosyl-(1->6)-2-deoxy-3-O-[(3R)-3-hydroxyacyl]-2-([(3R)-3-hydroxyacyl]amino)-1-O-phospho-alpha-D-glucopyranose = CMP + 3-deoxy-beta-D-manno-oct-2-ulopyranosylonyl-(2->4)-3-deoxy-beta-D-manno-oct-2-ulopyranosylonyl-(2->6)-2-deoxy-2-([(3R)-3-hydroxyacyl]amino)-3-O-[(3R)-3-hydroxyacyl]-4-O-phospho-beta-D-glucopyranosyl-(1->6)-2-deoxy-3-O-[(3R)-3-hydroxyacyl]-2-([(3R)-3-hydroxyacyl]amino)-1-O-phospho-alpha-D-glucopyranose
   note: natural substrates
   ids: KEGG R05074,R06285; MetaCyc KDOTRANS2-RXN,RXN-22487; BRENDA BR49180,BS422764
- UDP-2,3-diacylglucosamine diphosphatase (EC 3.6.1.54) [Escherichia coli K-12 lpxH]: UDP-2-N,3-O-bis[(3R)-3-hydroxytetradecanoyl]-alpha-D-glucosamine + H2O = 2-N,3-O-bis[(3R)-3-hydroxytetradecanoyl]-alpha-D-glucosaminyl 1-phosphate + UMP
   note: natural substrates
   ids: KEGG R04549; MetaCyc LIPIDXSYNTHESIS-RXN; BRENDA BS454662
- acyl-Kdo2-lipid IVA acyltransferase (EC 2.3.1.243) [Escherichia coli K-12 lpxM]: a tetradecanoyl-[acyl-carrier protein] + dodecanoyl-Kdo2-lipid IVA = dodecanoyl-(tetradecanoyl)-Kdo2-lipid IVA + an [acyl-carrier protein]
   note: natural substrates, generic, protein
   ids: KEGG R05075; MetaCyc MYRISTOYLACYLTRAN-RXN; BRENDA BS454219
- Kdo2-lipid IVA acyltransferase (EC 2.3.1.241) [Escherichia coli K-12 lpxL]: a dodecanoyl-[acyl-carrier protein] + Kdo2-lipid IVA = dodecanoyl-Kdo2-lipid IVA + an [acyl-carrier protein]
   note: natural substrates
   ids: KEGG R05146; MetaCyc LAUROYLACYLTRAN-RXN; SABIO-RK 9226; BRENDA BS455136
- acyl-[acyl-carrier-protein]-UDP-N-acetylglucosamine O-acyltransferase (EC 2.3.1.129) [Escherichia coli K-12 lpxA; Arabidopsis thaliana LPXA]: (3R)-3-Hydroxytetradecanoyl-[acyl-carrier protein] + UDP-N-acetyl-alpha-D-glucosamine <=> Acyl-carrier protein + UDP-3-O-(3-hydroxytetradecanoyl)-N-acetylglucosamine
   note: natural substrates, generic, protein
   ids: KEGG R04567; MetaCyc UDPNACETYLGLUCOSAMACYLTRANS-RXN
- D-sedoheptulose 7-phosphate isomerase (EC 5.3.1.28) [Escherichia coli K-12 gmhA]: Sedoheptulose 7-phosphate <=> D-glycero-beta-D-manno-Heptose 7-phosphate
   note: natural substrates
   ids: KEGG R05645
- 3-deoxy-manno-octulosonate-8-phosphatase (EC 3.1.3.45) [Escherichia coli K-12 kdsC]: 3-deoxy-D-manno-octulosonate 8-phosphate + H2O = 3-deoxy-D-manno-octulosonate + phosphate
   note: natural substrates
   ids: KEGG R03350; MetaCyc KDO-8PPHOSPHAT-RXN; SABIO-RK 3157; BRENDA BR48154
- D-glycero-beta-D-manno-heptose-7-phosphate kinase (EC 2.7.1.167) [Escherichia coli K-12 hldE]: D-glycero-beta-D-manno-heptose 7-phosphate + ATP = D-glycero-beta-D-manno-heptose 1,7-bisphosphate + ADP
   note: natural substrates
   ids: KEGG R05646; BRENDA BR49187,BS436962
- D-glycero-beta-D-manno-heptose 1,7-bisphosphate 7-phosphatase (EC 3.1.3.82) [Escherichia coli K-12 gmhB]: D-glycero-beta-D-manno-heptose 1,7-bisphosphate + H2O = D-glycero-beta-D-manno-heptose 1-phosphate + phosphate
   note: natural substrates
   ids: KEGG R05647; MetaCyc RXN0-4361; BRENDA BR49195
- D-glycero-beta-D-manno-heptose 1-phosphate adenylyltransferase (EC 2.7.7.70) [Escherichia coli K-12 hldE]: D-glycero-beta-D-manno-heptose 1-phosphate + ATP = ADP-D-glycero-beta-D-manno-heptose + diphosphate
   note: natural substrates
   ids: KEGG R05644; MetaCyc RXN0-4342; BRENDA BR49189
Gene names in square brackets are Swiss-Prot proteins with that EC number.